Organism: Parachaenichthys charcoti (Charcot's dragonfish) (Chaenichthys charcoti)

Sub-pathway: (S)-lactate from pyruvate
Step 1 of 1: L-lactate dehydrogenase A chain, gene ldha, UniProt O93538, EC 1.1.1.27
  (S)-lactate + NAD(+) <=> pyruvate + NADH + H(+) [RHEA:23444]
  Location: Cytoplasm
  Evidence for the pathway: by similarity

Pathway: pyruvate fermentation to lactate (fermentation) in Parachaenichthys charcoti (Charcot's dragonfish) (Chaenichthys charcoti).
